Equation: L-arginyl-[protein] + 2-oxoglutarate + O2 = (3R)-3-hydroxy-L-arginyl-[protein] + succinate + CO2
Left side:
- L-arginyl-[protein]: GENERIC:10532; reactive part L-arginine residue (CHEBI:29965)
- 2-oxoglutarate [2-oxoglutarate(2−)]: CHEBI:16810; formula C5H4O5, charge -2; SMILES O=C([O-])CCC(=O)C(=O)[O-]
- O2 [dioxygen]: CHEBI:15379; formula O2, charge 0; SMILES O=O
Right side:
- (3R)-3-hydroxy-L-arginyl-[protein]: GENERIC:14712; reactive part (3R)-3-hydroxy-L-arginine residue (CHEBI:78294)
- succinate [succinate(2−)]: CHEBI:30031; formula C4H4O4, charge -2; SMILES O=C([O-])CCC(=O)[O-]
- CO2 [carbon dioxide]: CHEBI:16526; formula CO2, charge 0; SMILES O=C=O
Reaction SMILES (left to right): *N[C@@H](CCCNC(N)=[NH2+])C(*)=O.O=C([O-])CCC(=O)C(=O)[O-].O=O>>*N[C@H](C(*)=O)[C@H](O)CCNC(N)=[NH2+].O=C([O-])CCC(=O)[O-].O=C=O
Status: approved, chemically balanced.
General form of 3 reaction(s):
- L-arginyl-[ribosomal protein uL16] + 2-oxoglutarate + O2 = (3R)-3-hydroxy-L-arginyl-[ribosomal protein uL16] + succinate + CO2 (RHEA:41556)
- L-arginyl-[ribosomal protein eS6] + 2-oxoglutarate + O2 = (3R)-3-hydroxy-L-arginyl-[ribosomal protein eS6] + succinate + CO2 (RHEA:57160)
- L-arginyl-[RCC1 domain-containing protein] + 2-oxoglutarate + O2 = (3R)-3-hydroxy-L-arginyl-[RCC1 domain-containing protein] + succinate + CO2 (RHEA:57164)

Enzymes curated in Swiss-Prot (5 proteins, 5 organisms):
- Homo sapiens (Human): KDM8 (Q8N371; experimental; PMID:29563586)
- Bos taurus (Bovine): KDM8 (Q1JP61; by similarity)
- Drosophila melanogaster (Fruit fly): JMJD5 (Q9W0M3; by similarity)
- Mus musculus (Mouse): Kdm8 (Q9CXT6; by similarity)
- Rattus norvegicus (Rat): Kdm8 (Q497B8; by similarity)

Literature: PMID:29563586

Enzyme classification: EC 1.14.11.73, [protein]-arginine 3-hydroxylase
Gene Ontology function: GO:0106157 peptidyl-arginine 3-dioxygenase activity
Cross-references: MetaCyc RXN-20590
Rhea entry RHEA:56744.
